ttc17 (ZFIN:ZDB-GENE-100422-15)
GO-CAM causal activity model. Organism: Danio rerio.

Annotated activities:
- ttc17 acts causally upstream of or within determination of heart left/right asymmetry [PMID 24475127]